Kinase: ERN1 (endoplasmic reticulum to nucleus signaling 1)
Species: Homo sapiens
Database: PhosphoSitePlus kinase-substrate dataset
Notation: residue and position, then seven residues on each side, with modifiable residues in lower case

Substrates (1):
- ERN1 (endoplasmic reticulum to nucleus signaling 1): Y628 EHPNVIRyFCTEkDR in Pkinase (in vitro)
